Relations of Homo sapiens ETV3 in Comparative Toxicogenomics Database, through Pathway Commons
Gene-to-gene relations here were derived automatically, often by joining two papers through a shared chemical. They need not mean that one gene acts on the other.

ETV3 has its state changed by AQP7 [PMID 11972053, 32406909]; AQP9 [PMID 11972053, 19341753, 32406909]; AS3MT [PMID 28537708, 32406909]; CTSL [PMID 23968587, 32406909]; CXCL8 [PMID 25435355, 28238931]; GSTO1 [PMID 16930657, 32406909]; HSPA1A [PMID 25435355, 31730894]; PNP [PMID 12928150, 19248796, 32406909]; SLCO1B1 [PMID 16479312, 32406909].
ETV3 is affected by (-)-epigallocatechin 3-gallate [PMID 22079256]; 2-palmitoylglycerol [PMID 37199045]; 4-hydroxynon-2-enal [PMID 12419474]; Arsenic Trioxide [PMID 25258189]; CGP 52608 [PMID 28238834]; FR900359 [PMID 37730182]; N(alpha)-methyl-L-tryptophan [PMID 31054353]; S-(1,2-dichlorovinyl)-L-cysteine [PMID 35811015]; aflatoxin B1 [PMID 27153756]; all-trans-retinoic acid [PMID 23724009]; arsenite(3-) [PMID 32406909]; benzo[a]pyrene [PMID 25435355, 27901495]; bisphenol A [PMID 33670352]; butanal [PMID 26079696]; caffeine [PMID 31195006]; cobalt dichloride [PMID 19320972, 24386269]; coenzyme Q10 [PMID 21370964]; coumarin [PMID 35688186]; doxorubicin [PMID 29803840]; lipopolysaccharide [PMID 21370964, 35811015]; methylisothiazolinone [PMID 31629900]; naphthoquinone [PMID 23811387]; potassium chromate [PMID 22079256]; protein kinase inhibitor [PMID 28003376]; sunitinib [PMID 31533062].
ETV3 is affected by tert-butyl hydroperoxide [PMID 12419474]; trichostatin A [PMID 28542535]; valproic acid [PMID 28001369, 29154799].
ETV3 is in a complex with G3BP1; RORA.